Compound: Isodiospyrin
KEGG compound C10358

Properties
- Formula: C22H14O6
- Exact mass: 374.0790
- Mol weight: 374.34

Cross-references
- CAS: 20175-84-2
- PubChem: 12544
- KNApSAcK: C00002831
- NIKKAJI: J11.012D
